# Thiamylal
KEGG drug D06106

Properties:
- Formula: C12H18N2O2S
- Exact mass: 254.1089
- Mol weight: 254.35

Efficacy:
- Anesthetic (intravenous)

Pathways of the targets:
- Neuroactive ligand-receptor interaction (hsa04080)
- GABAergic synapse (hsa04727)

Class:
- Neuropsychiatric agent
- DG01837  Barbiturate sedative-hypnotics
- DG01567  GABA-A receptor agonist
- DG02030  Anesthetics
- DG02027  General anesthetics
- DG02025  Barbiturate anesthetics

Classification:
- Drug groups > Neuropsychiatric agent > DG01837  Barbiturate sedative-hypnotics > DG01377  Thiamylal
- Drug groups > Neuropsychiatric agent > DG01567  GABA-A receptor agonist > DG01377  Thiamylal
- Drug groups > Neuropsychiatric agent > DG02030  Anesthetics > DG02027  General anesthetics > DG02025  Barbiturate anesthetics > DG01377  Thiamylal
- Target-based classification of drugs > Ion channels > Ligand-gated ion channels > GABA (ionotropic) > GABR

Comment:
- Barbiturates
- Same as: C07846
- Chemical structure group: DG01377
- Product (DG01377): D00713<JP>

Cross-references:
- CAS: 77-27-0
- PubChem: 47207764
- LigandBox: D06106
- NIKKAJI: J38.391K
